MNXR158512: HMR 2359

Reaction: (9Z)-octadecenoyl-CoA (MNXM1364155) + H(+) (MNXM1) + O2 (MNXM735438) + NADPH (MNXM738702) = NADP(+) (MNXM5) + (9Z,12Z)-octadecadienoyl-CoA (MNXM735506) + 2 H2O (WATER)
Mass and charge balanced.
Compounds:
- (9Z)-octadecenoyl-CoA (MNXM1364155; chebi:57387), C39H64N7O17P3S, charge -4, SMILES CCCCCCCC/C=C\CCCCCCCC(=O)SCCNC(=O)CCNC(=O)[C@H](O)C(C)(C)COP(=O)([O-])OP(=O)([O-])OC[C@H]1O[C@@H](N2C=NC3=C2N=CN=C3N)[C@H](O)[C@@H]1OP(=O)([O-])[O-]
- H(+) (MNXM1; mnx:PROTON), H, charge 1, SMILES [H+]
- O2 (MNXM735438; chebi:15379), O2, charge 0, SMILES O=O
- NADPH (MNXM738702; chebi:57783), C21H26N7O17P3, charge -4, SMILES NC(=O)C1=CN([C@@H]2O[C@H](COP(=O)([O-])OP(=O)([O-])OC[C@H]3O[C@@H](N4C=NC5=C4N=CN=C5N)[C@H](OP(=O)([O-])[O-])[C@@H]3O)[C@@H](O)[C@H]2O)C=CC1
- NADP(+) (MNXM5; chebi:58349), C21H25N7O17P3, charge -3, SMILES NC(=O)C1=CC=C[N+]([C@@H]2O[C@H](COP(=O)([O-])OP(=O)([O-])OC[C@H]3O[C@@H](N4C=NC5=C4N=CN=C5N)[C@H](OP(=O)([O-])[O-])[C@@H]3O)[C@@H](O)[C@H]2O)=C1
- (9Z,12Z)-octadecadienoyl-CoA (MNXM735506; chebi:57383), C39H62N7O17P3S, charge -4, SMILES CCCCC/C=C\C/C=C\CCCCCCCC(=O)SCCNC(=O)CCNC(=O)[C@H](O)C(C)(C)COP(=O)([O-])OP(=O)([O-])OC[C@H]1O[C@@H](N2C=NC3=C2N=CN=C3N)[C@H](O)[C@@H]1OP(=O)([O-])[O-]
- H2O (WATER; mnx:WATER), H2O, charge 0, SMILES [H]O[H]

The same reaction in each source database:
- BiGG HMR_2359 (HMR 2359): 2 H2O H2O + Nicotinamide adenine dinucleotide phosphate + Linoelaidyl coenzyme A = H+ + Nicotinamide adenine dinucleotide phosphate - reduced + O2 O2 + Octadecenoyl-CoA (n-C18:1CoA)
